Automatic matches of the figure's words to Homo sapiens gene names (unchecked): GRB2, PTEN, DEPTOR, MLST8, MTOR, TTI1, EIF4E

Caption: Both mTOR and eIF4E phosphorylation are needed for polysomal recruitment of terminal oligopyrimidine messenger RNAs (TOP mRNA). Inhibition of mTOR by rapamycin prevents polysomal recruitment of TOP mRNA. However, rapamycin also induced the phosphorylation of eIF4E at S209, which was also needed for TOP mRNA recruitment. This shows that inhibition of the PI3K/Akt/mTOR pathway moved signal transduction towards a Ras/MAPK pathway, resulting in an increase in eIF4E phosphorylation. Therefore, both rapamycin and an Mnk inhibitor were needed to completely inhibit protein translation.
Paper: eIF4E Phosphorylation in Prostate Cancer. Leandro S. D'Abronzo, et al. Neoplasia. 2018 Jun;20(6):563-573. PMC5994774, Figure 5
Pathway figure: Both mTOR and eIF4E phosphorylation are needed for polysomal recruitment of terminal oligopyrimidine messenger RNAs (TOP mRNA)
